iEC1364_W: Nitrogen metabolism
Organism: Escherichia coli W
15 reactions and 19 genes.
The model file names no subsystems; reactions are grouped by the subsystem or pathway that their identifiers have in BiGG, VMH, KEGG or MetaCyc, so a group may be only a fragment of its pathway.

- Dopamine + H2O + O2 => 3,4-Dihydroxyphenylacetaldehyde + Hydrogen peroxide + Ammonium in the periplasm. 4-(2-Aminoethyl)-1,2-benzenediol:oxygen oxidoreductase(deaminating)(flavin-containing) (EC 1.4.3.4, 1.4.9.2, 1.4.3.21, 1.4.99.4), encoded by tynA. Rhea 27949, 27947; KEGG R04300; MetaNetX MNXR94989.
- Allantoin + H2O => Allantoate + H+ in the cytosol. Allantoinase (EC 3.5.2.5), encoded by allB. Rhea 30822, 30821; MetaNetX MNXR95769.
- ATP + CO2 + Ammonium <=> ADP + Carbamoyl phosphate + 2 H+ in the cytosol. Carbamate kinase (EC 2.7.2.2), encoded by ybcF or yahI or yqeA. Rhea 10154, 10152; KEGG R00150; MetaNetX MNXR96482.
- Cyanate + 3 H+ + Bicarbonate => 2 CO2 + Ammonium in the cytosol. Cyanate aminohydrolase (EC 4.2.1.104), encoded by cynS. Rhea 11123, 11122; KEGG R10079; MetaNetX MNXR138188.
- H+ + Nicotinamide adenine dinucleotide - reduced + 2 Nitric oxide => H2O + Nitrous oxide + Nicotinamide adenine dinucleotide in the cytosol. NADH:flavorubredoxin oxidoreductase (EC 1.7.1.14), encoded by norV and norW. Rhea 29610, 29609; KEGG R02492; MetaNetX MNXR101954.
- H2O + O2 + Phenethylamine => Hydrogen peroxide + Ammonium + Phenylacetaldehyde in the periplasm. Phenethylamine oxidase (EC 1.4.3.4, 1.4.3.22, 1.4.3.21, 1.4.3.6), encoded by tynA. Rhea 25268, 25267; KEGG R02613; MetaNetX MNXR102461.
- Nitrate [periplasm] + Ubiquinol-8 [cytosol] => H2O [periplasm] + Nitrite [periplasm] + Ubiquinone-8 [cytosol]. Nitrate reductase (Ubiquinol-8), encoded by (napB and napA) and napC and napG and napH. Rhea 29126, 29125; MetaNetX MNXR101987.
- 2 H+ [periplasm] + Nitrite [periplasm] + 3 Ubiquinol-8 [cytosol] => 2 H2O [periplasm] + Ammonium [periplasm] + 3 Ubiquinone-8 [cytosol]. Nitrite Reductase (Ubiquinole-8, periplasm), encoded by nrfA and nrfB and nrfC and nrfD. Rhea 29157, 29155; MetaNetX MNXR102064.
- 2 H+ [periplasm] + 3 Menaquinol 8 [cytosol] + Nitrite [periplasm] => 2 H2O [periplasm] + 3 Menaquinone 8 [cytosol] + Ammonium [periplasm]. Nitrite Reductase (Menaquinole-8, periplasm), encoded by nrfA and nrfB and nrfC and nrfD. Rhea 29164, 29166; MetaNetX MNXR102065.
- Oxalureate + Phosphate => Carbamoyl phosphate + Oxamate in the cytosol. Oxamate transcarbamoylase (EC 2.1.3.5), no gene assigned. Rhea 22986, 22985; KEGG R02937; MetaNetX MNXR102236.
- Menaquinol 8 [cytosol] + Nitrate [periplasm] => H2O [periplasm] + Menaquinone 8 [cytosol] + Nitrite [periplasm]. Nitrate reductase (Menaquinol-8) (periplasm) (EC 1.7.99.4), encoded by (napB and napA) and napC. MetaNetX MNXR101989.
- Nicotinamide adenine dinucleotide - reduced + 2 Nitric oxide + 2 O2 => H+ + Nicotinamide adenine dinucleotide + 2 Nitrate in the cytosol. Nitric oxide dioxygenase (EC 1.14.12.17), encoded by hmp. Rhea 19472, 19469; KEGG R05724; MetaNetX MNXR101996.
- Nicotinamide adenine dinucleotide phosphate - reduced + 2 Nitric oxide + 2 O2 => H+ + Nicotinamide adenine dinucleotide phosphate + 2 Nitrate in the cytosol. Nitric oxide dioxygenase (EC 1.14.12.17), encoded by hmp. Rhea 19465, 19467; KEGG R05725; MetaNetX MNXR101997.
- H2O + O2 + Tyramine => 4-Hydroxyphenylacetaldehyde + Hydrogen peroxide + Ammonium in the periplasm. Tyramine:oxygen oxidoreductase(deaminating)(flavin-containing) (periplasm) (EC 1.4.3.4, 1.4.3.22, 1.4.9.2, 1.4.3.21, 1.4.99.4), encoded by tynA. Rhea 30593, 30594; KEGG R02382; MetaNetX MNXR104996.
- H2O + 2 H+ + (-)-Ureidoglycolate => CO2 + Glyoxylate + 2 Ammonium in the cytosol. Ureidoglycolate hydrolase (EC 3.5.3.19, 3.5.1.116), encoded by allA. Rhea 19811, 19810; KEGG R00469; MetaNetX MNXR105091.

Genes: tynA, allB, ybcF, yahI, yqeA, cynS, norV, norW, nrfA, nrfB, nrfC, nrfD, napB, napA, napC, napG, napH, hmp, allA